perfluorooctane sulfonic acid (part 4 of 39)
Mus musculus, Comparative Toxicogenomics Database, MeSH C076994

- [perfluorooctane sulfonic acid co-treated with Cellulose] results in increased expression of ARL14EP mRNA (PMID 36331819)
- [perfluorooctane sulfonic acid co-treated with Cellulose] results in decreased expression of ARL15 mRNA (PMID 36331819)
- [perfluorooctane sulfonic acid co-treated with Inulin] results in decreased expression of ARL15 mRNA (PMID 36331819)
- [perfluorooctane sulfonic acid co-treated with Pectins] results in increased expression of ARL2 mRNA (PMID 36331819)
- [perfluorooctane sulfonic acid co-treated with Pectins] results in increased expression of ARL2BP mRNA (PMID 36331819)
- [perfluorooctane sulfonic acid co-treated with Cellulose] results in decreased expression of ARL4A mRNA (PMID 36331819)
- [perfluorooctane sulfonic acid co-treated with Inulin] results in decreased expression of ARL4A mRNA (PMID 36331819)
- [perfluorooctane sulfonic acid co-treated with Inulin] results in decreased expression of ARL4D mRNA (PMID 36331819)
- [perfluorooctane sulfonic acid co-treated with Cellulose] results in decreased expression of ARL5A mRNA (PMID 36331819)
- [perfluorooctane sulfonic acid co-treated with Pectins] results in decreased expression of ARL5A mRNA (PMID 36331819)
- [perfluorooctane sulfonic acid co-treated with Cellulose] results in decreased expression of ARL5B mRNA (PMID 36331819)
- [perfluorooctane sulfonic acid co-treated with Inulin] results in decreased expression of ARL5B mRNA (PMID 36331819)
- [perfluorooctane sulfonic acid co-treated with Inulin] results in increased expression of ARL6IP1 mRNA (PMID 36331819)
- [perfluorooctane sulfonic acid co-treated with Cellulose] results in increased expression of ARL8A mRNA (PMID 36331819)
- [perfluorooctane sulfonic acid co-treated with Inulin] results in increased expression of ARL8A mRNA (PMID 36331819)
- [perfluorooctane sulfonic acid co-treated with Cellulose] results in decreased expression of ARMC1 mRNA (PMID 36331819)
- [perfluorooctane sulfonic acid co-treated with Cellulose] results in increased expression of ARMC10 mRNA (PMID 36331819)
- [perfluorooctane sulfonic acid co-treated with Inulin] results in decreased expression of ARMC6 mRNA (PMID 36331819)
- [perfluorooctane sulfonic acid co-treated with Cellulose] results in increased expression of ARMC9 mRNA (PMID 36331819)
- [perfluorooctane sulfonic acid co-treated with Pectins] results in increased expression of ARMC9 mRNA (PMID 36331819)
- [perfluorooctane sulfonic acid co-treated with Cellulose] results in decreased expression of ARMCX3 mRNA (PMID 36331819)
- [perfluorooctane sulfonic acid co-treated with Cellulose] results in decreased expression of ARNT mRNA (PMID 36331819)
- [perfluorooctane sulfonic acid co-treated with Cellulose] results in decreased expression of ARNTL mRNA (PMID 36331819)
- [perfluorooctane sulfonic acid co-treated with Pectins] results in decreased expression of ARNTL mRNA (PMID 36331819)
- [perfluorooctane sulfonic acid co-treated with Cellulose] results in decreased expression of ARPC1A mRNA (PMID 36331819)
- [perfluorooctane sulfonic acid co-treated with Cellulose] results in increased expression of ARPC2 mRNA (PMID 36331819)
- [perfluorooctane sulfonic acid co-treated with Inulin] results in increased expression of ARPC2 mRNA (PMID 36331819)
- [perfluorooctane sulfonic acid co-treated with Cellulose] results in decreased expression of ARPC5 mRNA (PMID 36331819)
- [perfluorooctane sulfonic acid co-treated with Cellulose] results in increased expression of ARPIN mRNA (PMID 36331819)
- [perfluorooctane sulfonic acid co-treated with Cellulose] results in increased expression of ARPP19 mRNA (PMID 36331819)
- [perfluorooctane sulfonic acid co-treated with Inulin] results in increased expression of ARPP19 mRNA (PMID 36331819)
- [perfluorooctane sulfonic acid co-treated with Pectins] results in increased expression of ARPP19 mRNA (PMID 36331819)
- [perfluorooctane sulfonic acid co-treated with Cellulose] results in increased expression of ARRDC2 mRNA (PMID 36331819)
- [perfluorooctane sulfonic acid co-treated with Cellulose] results in decreased expression of ARRDC3 mRNA (PMID 36331819)
- [perfluorooctane sulfonic acid co-treated with Inulin] results in decreased expression of ARRDC3 mRNA (PMID 36331819)
- [perfluorooctane sulfonic acid co-treated with Cellulose] results in decreased expression of ARSG mRNA (PMID 36331819)
- [perfluorooctane sulfonic acid co-treated with Inulin] results in decreased expression of ARSG mRNA (PMID 36331819)
- [perfluorooctane sulfonic acid co-treated with Pectins] results in decreased expression of ARSG mRNA (PMID 36331819)
- [perfluorooctane sulfonic acid co-treated with Cellulose] results in increased expression of ARSK mRNA (PMID 36331819)
- [perfluorooctane sulfonic acid co-treated with Pectins] results in increased expression of ARSK mRNA (PMID 36331819)
- [perfluorooctane sulfonic acid co-treated with Inulin] results in decreased expression of ARVCF mRNA (PMID 36331819)
- [perfluorooctane sulfonic acid co-treated with Cellulose] results in decreased expression of AS3MT mRNA (PMID 36331819)
- [perfluorooctane sulfonic acid co-treated with Inulin] results in decreased expression of AS3MT mRNA (PMID 36331819)
- [perfluorooctane sulfonic acid co-treated with Inulin] results in increased expression of ASAH2 mRNA (PMID 36331819)
- [perfluorooctane sulfonic acid co-treated with Pectins] results in decreased expression of ASAP2 mRNA (PMID 36331819)
- [perfluorooctane sulfonic acid co-treated with Cellulose] results in decreased expression of ASB13 mRNA (PMID 36331819)
- [perfluorooctane sulfonic acid co-treated with Cellulose] results in increased expression of ASB16 mRNA (PMID 36331819)
- [perfluorooctane sulfonic acid co-treated with Cellulose] results in decreased expression of ASB7 mRNA (PMID 36331819)
- [perfluorooctane sulfonic acid co-treated with Pectins] results in decreased expression of ASB8 mRNA (PMID 36331819)
- [perfluorooctane sulfonic acid co-treated with Cellulose] results in increased expression of ASCC1 mRNA (PMID 36331819)
- [perfluorooctane sulfonic acid co-treated with Pectins] results in increased expression of ASCC1 mRNA (PMID 36331819)
- [perfluorooctane sulfonic acid co-treated with Inulin] results in decreased expression of ASH2L mRNA (PMID 36331819)
- [perfluorooctane sulfonic acid co-treated with Pectins] results in decreased expression of ASIC1 mRNA (PMID 36331819)
- [perfluorooctane sulfonic acid co-treated with Cellulose] results in increased expression of ASNS mRNA (PMID 36331819)
- [perfluorooctane sulfonic acid co-treated with Inulin] results in increased expression of ASNS mRNA (PMID 36331819)
- [perfluorooctane sulfonic acid co-treated with Pectins] results in increased expression of ASNS mRNA (PMID 36331819)
- [perfluorooctane sulfonic acid co-treated with Cellulose] results in decreased expression of ASPDH mRNA (PMID 36331819)
- [perfluorooctane sulfonic acid co-treated with Inulin] results in decreased expression of ASPDH mRNA (PMID 36331819)
- [perfluorooctane sulfonic acid co-treated with Pectins] results in decreased expression of ASPDH mRNA (PMID 36331819)
- [perfluorooctane sulfonic acid co-treated with Cellulose] results in decreased expression of ASPG mRNA (PMID 36331819)
- [perfluorooctane sulfonic acid co-treated with Pectins] results in decreased expression of ASPG mRNA (PMID 36331819)
- [perfluorooctane sulfonic acid co-treated with Pectins] results in increased expression of ASPM mRNA (PMID 36331819)
- [perfluorooctane sulfonic acid co-treated with Cellulose] results in increased expression of ASRGL1 mRNA (PMID 36331819)
- [perfluorooctane sulfonic acid co-treated with Inulin] results in increased expression of ASRGL1 mRNA (PMID 36331819)
- [perfluorooctane sulfonic acid co-treated with Pectins] results in increased expression of ASRGL1 mRNA (PMID 36331819)
- [perfluorooctane sulfonic acid co-treated with Cellulose] results in decreased expression of ASS1 mRNA (PMID 36331819)
- [perfluorooctane sulfonic acid co-treated with Inulin] results in decreased expression of ASS1 mRNA (PMID 36331819)
- [perfluorooctane sulfonic acid co-treated with Inulin] results in decreased expression of ASTN2 mRNA (PMID 36331819)
- [perfluorooctane sulfonic acid co-treated with Cellulose] results in decreased expression of ATAD2B mRNA (PMID 36331819)
- [perfluorooctane sulfonic acid co-treated with Cellulose] results in increased expression of ATAD3A mRNA (PMID 36331819)
- [perfluorooctane sulfonic acid co-treated with Inulin] results in increased expression of ATAD3A mRNA (PMID 36331819)
- [perfluorooctane sulfonic acid co-treated with Pectins] results in increased expression of ATAD3A mRNA (PMID 36331819)
- [perfluorooctane sulfonic acid co-treated with Inulin] results in increased expression of ATAD5 mRNA (PMID 36331819)
- [perfluorooctane sulfonic acid co-treated with Cellulose] results in decreased expression of ATAT1 mRNA (PMID 36331819)
- ATF2 protein promotes the reaction [perfluorooctane sulfonic acid results in increased expression of MMP9 protein] (PMID 27818224)
- SB 203580 inhibits the reaction [perfluorooctane sulfonic acid results in increased phosphorylation of ATF2 protein] (PMID 27818224)
- [perfluorooctane sulfonic acid co-treated with Cellulose] results in increased expression of ATF3 mRNA (PMID 36331819)
- [perfluorooctane sulfonic acid co-treated with Inulin] results in decreased expression of ATF3 mRNA (PMID 36331819)
- [perfluorooctane sulfonic acid co-treated with Cellulose] results in decreased expression of ATF5 mRNA (PMID 36331819)
- [perfluorooctane sulfonic acid co-treated with Inulin] results in decreased expression of ATF5 mRNA (PMID 36331819)
- [perfluorooctane sulfonic acid co-treated with Pectins] results in decreased expression of ATF5 mRNA (PMID 36331819)
- [perfluorooctane sulfonic acid co-treated with Cellulose] results in decreased expression of ATF6 mRNA (PMID 36331819)
- [perfluorooctane sulfonic acid co-treated with Pectins] results in decreased expression of ATF6B mRNA (PMID 36331819)
- [perfluorooctane sulfonic acid co-treated with Inulin] results in decreased expression of ATF7IP mRNA (PMID 36331819)
- [perfluorooctane sulfonic acid co-treated with Cellulose] results in decreased expression of ATG101 mRNA (PMID 36331819)
- [perfluorooctane sulfonic acid co-treated with Cellulose] results in decreased expression of ATG16L1 mRNA (PMID 36331819)
- [perfluorooctane sulfonic acid co-treated with Cellulose] results in decreased expression of ATG4B mRNA (PMID 36331819)
- [perfluorooctane sulfonic acid co-treated with Cellulose] results in increased expression of ATG7 mRNA (PMID 36331819)
- [perfluorooctane sulfonic acid co-treated with Inulin] results in increased expression of ATG7 mRNA (PMID 36331819)
- [perfluorooctane sulfonic acid co-treated with Cellulose] results in decreased expression of ATG9A mRNA (PMID 36331819)
- [perfluorooctane sulfonic acid co-treated with Cellulose] results in increased expression of ATIC mRNA (PMID 36331819)
- [perfluorooctane sulfonic acid co-treated with Pectins] results in increased expression of ATIC mRNA (PMID 36331819)
- [perfluorooctane sulfonic acid co-treated with Cellulose] results in decreased expression of ATL2 mRNA (PMID 36331819)
- [perfluorooctane sulfonic acid co-treated with Inulin] results in decreased expression of ATL2 mRNA (PMID 36331819)
- [perfluorooctane sulfonic acid co-treated with Pectins] results in decreased expression of ATL2 mRNA (PMID 36331819)
- [perfluorooctane sulfonic acid co-treated with Cellulose] results in decreased expression of ATM mRNA (PMID 36331819)
- [perfluorooctane sulfonic acid co-treated with Inulin] results in decreased expression of ATOH8 mRNA (PMID 36331819)
- [perfluorooctane sulfonic acid co-treated with Cellulose] results in increased expression of ATOSB mRNA (PMID 36331819)
- [perfluorooctane sulfonic acid co-treated with Cellulose] results in increased expression of ATOX1 mRNA (PMID 36331819)
- [perfluorooctane sulfonic acid co-treated with Inulin] results in increased expression of ATOX1 mRNA (PMID 36331819)
- [perfluorooctane sulfonic acid co-treated with Pectins] results in increased expression of ATOX1 mRNA (PMID 36331819)
- [perfluorooctane sulfonic acid co-treated with Cellulose] results in decreased expression of ATP11C mRNA (PMID 36331819)
- [perfluorooctane sulfonic acid co-treated with Inulin] results in decreased expression of ATP13A1 mRNA (PMID 36331819)
- [perfluorooctane sulfonic acid co-treated with Cellulose] results in decreased expression of ATP13A3 mRNA (PMID 36331819)
- [perfluorooctane sulfonic acid co-treated with Inulin] results in decreased expression of ATP1A1 mRNA (PMID 36331819)
- [perfluorooctane sulfonic acid co-treated with Inulin] results in decreased expression of ATP1B1 mRNA (PMID 36331819)
- [perfluorooctane sulfonic acid co-treated with Cellulose] results in decreased expression of ATP1B3 mRNA (PMID 36331819)
- [perfluorooctane sulfonic acid co-treated with Pectins] results in decreased expression of ATP1B3 mRNA (PMID 36331819)
- [perfluorooctane sulfonic acid co-treated with Pectins] results in increased expression of ATP23 mRNA (PMID 36331819)
- [perfluorooctane sulfonic acid co-treated with Cellulose] results in decreased expression of ATP2A2 mRNA (PMID 36331819)
- [perfluorooctane sulfonic acid co-treated with Inulin] results in decreased expression of ATP2A2 mRNA (PMID 36331819)
- [perfluorooctane sulfonic acid co-treated with Cellulose] results in decreased expression of ATP2B1 mRNA (PMID 36331819)
- [perfluorooctane sulfonic acid co-treated with Inulin] results in decreased expression of ATP2B2 mRNA (PMID 36331819)
- [perfluorooctane sulfonic acid co-treated with Cellulose] results in decreased expression of ATP2C1 mRNA (PMID 36331819)
- [perfluorooctane sulfonic acid co-treated with Pectins] results in decreased expression of ATP4A mRNA (PMID 36331819)
- [perfluorooctane sulfonic acid co-treated with Pectins] results in increased expression of ATP5F1C mRNA (PMID 36331819)
- PPARA protein inhibits the reaction [perfluorooctane sulfonic acid results in decreased expression of ATP5F1D mRNA] (PMID 20936131)
- PPARA protein inhibits the reaction [perfluorooctane sulfonic acid results in decreased expression of ATP5F1E mRNA] (PMID 20936131)
- [perfluorooctane sulfonic acid co-treated with Cellulose] results in increased expression of ATP5IF1 mRNA (PMID 36331819)
- [perfluorooctane sulfonic acid co-treated with Pectins] results in increased expression of ATP5IF1 mRNA (PMID 36331819)
- [perfluorooctane sulfonic acid co-treated with Cellulose] results in increased expression of ATP5MC1 mRNA (PMID 36331819)
- PPARA protein inhibits the reaction [perfluorooctane sulfonic acid results in decreased expression of ATP5MC3 mRNA] (PMID 20936131)
- PPARA protein inhibits the reaction [perfluorooctane sulfonic acid results in decreased expression of ATP5ME mRNA] (PMID 20936131)
- [perfluorooctane sulfonic acid co-treated with Pectins] results in increased expression of ATP5MG mRNA (PMID 36331819)
- PPARA protein inhibits the reaction [perfluorooctane sulfonic acid results in decreased expression of ATP5MG mRNA] (PMID 20936131)
- [perfluorooctane sulfonic acid co-treated with Cellulose] results in increased expression of ATP5MJ mRNA (PMID 36331819)
- [perfluorooctane sulfonic acid co-treated with Pectins] results in increased expression of ATP5PB mRNA (PMID 36331819)
- PPARA protein inhibits the reaction [perfluorooctane sulfonic acid results in decreased expression of ATP5PD mRNA] (PMID 20936131)
- [perfluorooctane sulfonic acid co-treated with Cellulose] results in increased expression of ATP5S mRNA (PMID 36331819)
- [perfluorooctane sulfonic acid co-treated with Inulin] results in decreased expression of ATP6AP1 mRNA (PMID 36331819)
- [perfluorooctane sulfonic acid co-treated with Inulin] results in increased expression of ATP6V0A2 mRNA (PMID 36331819)
- [perfluorooctane sulfonic acid co-treated with Cellulose] results in decreased expression of ATP6V0A4 mRNA (PMID 36331819)
- [perfluorooctane sulfonic acid co-treated with Cellulose] results in increased expression of ATP6V0D2 mRNA (PMID 36331819)
- [perfluorooctane sulfonic acid co-treated with Pectins] results in increased expression of ATP6V0D2 mRNA (PMID 36331819)
- [perfluorooctane sulfonic acid co-treated with Cellulose] results in increased expression of ATP6V0E mRNA (PMID 36331819)
- [perfluorooctane sulfonic acid co-treated with Pectins] results in increased expression of ATP6V0E mRNA (PMID 36331819)
- [perfluorooctane sulfonic acid co-treated with Cellulose] results in increased expression of ATP6V1E1 mRNA (PMID 36331819)
- PPARA protein inhibits the reaction [perfluorooctane sulfonic acid results in decreased expression of ATP6V1F mRNA] (PMID 20936131)
- [perfluorooctane sulfonic acid co-treated with Cellulose] results in increased expression of ATP6V1H mRNA (PMID 36331819)
- [perfluorooctane sulfonic acid co-treated with Inulin] results in increased expression of ATP6V1H mRNA (PMID 36331819)
- [perfluorooctane sulfonic acid co-treated with Inulin] results in increased expression of ATP7B mRNA (PMID 36331819)
- [perfluorooctane sulfonic acid co-treated with Cellulose] results in decreased expression of ATP8B4 mRNA (PMID 36331819)
- [perfluorooctane sulfonic acid co-treated with Cellulose] results in increased expression of ATP9A mRNA (PMID 36331819)
- [perfluorooctane sulfonic acid co-treated with Pectins] results in increased expression of ATP9A mRNA (PMID 36331819)
- [perfluorooctane sulfonic acid co-treated with Cellulose] results in decreased expression of ATRN mRNA (PMID 36331819)
- [perfluorooctane sulfonic acid co-treated with Cellulose] results in decreased expression of ATRNL1 mRNA (PMID 36331819)
- [perfluorooctane sulfonic acid co-treated with Cellulose] results in decreased expression of ATXN1 mRNA (PMID 36331819)
- [perfluorooctane sulfonic acid co-treated with Cellulose] results in increased expression of ATXN10 mRNA (PMID 36331819)
- [perfluorooctane sulfonic acid co-treated with Cellulose] results in decreased expression of ATXN1L mRNA (PMID 36331819)
- [perfluorooctane sulfonic acid co-treated with Cellulose] results in decreased expression of ATXN2 mRNA (PMID 36331819)
- [perfluorooctane sulfonic acid co-treated with Inulin] results in decreased expression of ATXN2 mRNA (PMID 36331819)
- [perfluorooctane sulfonic acid co-treated with Inulin] results in decreased expression of ATXN2L mRNA (PMID 36331819)
- [perfluorooctane sulfonic acid co-treated with Pectins] results in decreased expression of ATXN7 mRNA (PMID 36331819)
- [perfluorooctane sulfonic acid co-treated with Inulin] results in decreased expression of ATXN7L3 mRNA (PMID 36331819)
- [perfluorooctane sulfonic acid co-treated with Cellulose] results in decreased expression of ATXN7L3B mRNA (PMID 36331819)
- [perfluorooctane sulfonic acid co-treated with Pectins] results in decreased expression of ATXN7L3B mRNA (PMID 36331819)
- [perfluorooctane sulfonic acid co-treated with Cellulose] results in increased expression of AUH mRNA (PMID 36331819)
- [perfluorooctane sulfonic acid co-treated with Inulin] results in increased expression of AUH mRNA (PMID 36331819)
- [perfluorooctane sulfonic acid co-treated with Pectins] results in increased expression of AUH mRNA (PMID 36331819)
- [perfluorooctane sulfonic acid co-treated with Pectins] results in increased expression of AUP1 mRNA (PMID 36331819)
- [perfluorooctane sulfonic acid co-treated with Inulin] results in decreased expression of AURKA mRNA (PMID 36331819)
- [perfluorooctane sulfonic acid co-treated with Cellulose] results in increased expression of AURKB mRNA (PMID 36331819)
- [perfluorooctane sulfonic acid co-treated with Inulin] results in decreased expression of AUTS2 mRNA (PMID 36331819)
- [perfluorooctane sulfonic acid co-treated with Pectins] results in decreased expression of AVEN mRNA (PMID 36331819)
- [perfluorooctane sulfonic acid co-treated with Pectins] results in increased expression of AVPI1 mRNA (PMID 36331819)
- [perfluorooctane sulfonic acid co-treated with Cellulose] results in decreased expression of AVPR1A mRNA (PMID 36331819)
- [perfluorooctane sulfonic acid co-treated with Inulin] results in decreased expression of AVPR1A mRNA (PMID 36331819)
- [perfluorooctane sulfonic acid co-treated with Pectins] results in decreased expression of AVPR1A mRNA (PMID 36331819)
- [perfluorooctane sulfonic acid co-treated with Cellulose] results in decreased expression of AXIN2 mRNA (PMID 36331819)
- [perfluorooctane sulfonic acid co-treated with Inulin] results in decreased expression of AXIN2 mRNA (PMID 36331819)
- [perfluorooctane sulfonic acid co-treated with Pectins] results in decreased expression of AXIN2 mRNA (PMID 36331819)
- [perfluorooctane sulfonic acid co-treated with Cellulose] results in decreased expression of AZIN1 mRNA (PMID 36331819)
- [perfluorooctane sulfonic acid co-treated with Cellulose] results in increased expression of AZIN2 mRNA (PMID 36331819)
- [perfluorooctane sulfonic acid co-treated with Cellulose] results in decreased expression of B3GALT1 mRNA (PMID 36331819)
- [perfluorooctane sulfonic acid co-treated with Pectins] results in decreased expression of B3GALT9 mRNA (PMID 36331819)
- [perfluorooctane sulfonic acid co-treated with Cellulose] results in decreased expression of B3GAT3 mRNA (PMID 36331819)
- [perfluorooctane sulfonic acid co-treated with Pectins] results in decreased expression of B3GLCT mRNA (PMID 36331819)
- [perfluorooctane sulfonic acid co-treated with Cellulose] results in decreased expression of B3GNT2 mRNA (PMID 36331819)
- [perfluorooctane sulfonic acid co-treated with Inulin] results in decreased expression of B3GNT3 mRNA (PMID 36331819)
- [perfluorooctane sulfonic acid co-treated with Pectins] results in increased expression of B3GNT5 mRNA (PMID 36331819)
- [perfluorooctane sulfonic acid co-treated with Pectins] results in decreased expression of B3GNT8 mRNA (PMID 36331819)
- [perfluorooctane sulfonic acid co-treated with Cellulose] results in decreased expression of B4GALNT1 mRNA (PMID 36331819)
- [perfluorooctane sulfonic acid co-treated with Inulin] results in decreased expression of B4GALNT1 mRNA (PMID 36331819)
- [perfluorooctane sulfonic acid co-treated with Cellulose] results in decreased expression of B4GALT1 mRNA (PMID 36331819)
- [perfluorooctane sulfonic acid co-treated with Pectins] results in decreased expression of B4GALT1 mRNA (PMID 36331819)
- [perfluorooctane sulfonic acid co-treated with Cellulose] results in increased expression of B4GALT5 mRNA (PMID 36331819)
- [perfluorooctane sulfonic acid co-treated with Pectins] results in increased expression of B4GALT5 mRNA (PMID 36331819)
- [perfluorooctane sulfonic acid co-treated with Cellulose] results in increased expression of B4GALT6 mRNA (PMID 36331819)
- [perfluorooctane sulfonic acid co-treated with Cellulose] results in decreased expression of B4GALT7 mRNA (PMID 36331819)
- [perfluorooctane sulfonic acid co-treated with Inulin] results in decreased expression of B4GALT7 mRNA (PMID 36331819)
- [perfluorooctane sulfonic acid co-treated with Pectins] results in increased expression of B9D1 mRNA (PMID 36331819)
- [perfluorooctane sulfonic acid co-treated with Pectins] results in decreased expression of B9D2 mRNA (PMID 36331819)
- [perfluorooctane sulfonic acid co-treated with Cellulose] results in decreased expression of BAAT mRNA (PMID 36331819)
- [perfluorooctane sulfonic acid co-treated with Cellulose] results in decreased expression of BACE1 mRNA (PMID 36331819)
- [perfluorooctane sulfonic acid co-treated with Pectins] results in decreased expression of BACE1 mRNA (PMID 36331819)
- [perfluorooctane sulfonic acid co-treated with Pectins] results in decreased expression of BAG3 mRNA (PMID 36331819)
- [perfluorooctane sulfonic acid co-treated with Cellulose] results in decreased expression of BAG4 mRNA (PMID 36331819)
- [perfluorooctane sulfonic acid co-treated with Cellulose] results in decreased expression of BAHCC1 mRNA (PMID 36331819)
- [perfluorooctane sulfonic acid co-treated with Cellulose] results in increased expression of BAK1 mRNA (PMID 36331819)
- [perfluorooctane sulfonic acid co-treated with Inulin] results in increased expression of BAK1 mRNA (PMID 36331819)
- [perfluorooctane sulfonic acid co-treated with Pectins] results in increased expression of BAK1 mRNA (PMID 36331819)
- [perfluorooctane sulfonic acid co-treated with Inulin] results in decreased expression of BAMBI mRNA (PMID 36331819)
- [perfluorooctane sulfonic acid co-treated with Cellulose] results in increased expression of BANF1 mRNA (PMID 36331819)
- [perfluorooctane sulfonic acid co-treated with Cellulose] results in decreased expression of BANP mRNA (PMID 36331819)
- [perfluorooctane sulfonic acid co-treated with Cellulose] results in decreased expression of BARX1 mRNA (PMID 36331819)
- Cannabidiol inhibits the reaction [perfluorooctane sulfonic acid results in increased expression of BAX mRNA] (PMID 36988283)
- Cannabidiol inhibits the reaction [perfluorooctane sulfonic acid results in increased expression of BAX protein] (PMID 36988283)
- [perfluorooctane sulfonic acid co-treated with Cellulose] results in increased expression of BAX mRNA (PMID 36331819)
- [perfluorooctane sulfonic acid co-treated with Cellulose] results in decreased expression of BBOX1 mRNA (PMID 36331819)
- [perfluorooctane sulfonic acid co-treated with Cellulose] results in increased expression of BCAP31 mRNA (PMID 36331819)
- [perfluorooctane sulfonic acid co-treated with Cellulose] results in decreased expression of BCAT2 mRNA (PMID 36331819)
- [perfluorooctane sulfonic acid co-treated with Cellulose] results in decreased expression of BCDIN3D mRNA (PMID 36331819)
- [perfluorooctane sulfonic acid co-treated with Inulin] results in decreased expression of BCDIN3D mRNA (PMID 36331819)
- [perfluorooctane sulfonic acid co-treated with Cellulose] results in increased expression of BCL10 mRNA (PMID 36331819)
- Cannabidiol inhibits the reaction [perfluorooctane sulfonic acid results in decreased expression of BCL2 mRNA] (PMID 36988283)
- Cannabidiol inhibits the reaction [perfluorooctane sulfonic acid results in decreased expression of BCL2 protein] (PMID 36988283)
- [perfluorooctane sulfonic acid co-treated with Cellulose] results in increased expression of BCL2A1A mRNA (PMID 36331819)
- [perfluorooctane sulfonic acid co-treated with Cellulose] results in increased expression of BCL2A1D mRNA (PMID 36331819)
- [perfluorooctane sulfonic acid co-treated with Cellulose] results in decreased expression of BCL2L1 mRNA (PMID 36331819)
- [perfluorooctane sulfonic acid co-treated with Inulin] results in decreased expression of BCL2L1 mRNA (PMID 36331819)
- [perfluorooctane sulfonic acid co-treated with Cellulose] results in decreased expression of BCL2L14 mRNA (PMID 36331819)
- [perfluorooctane sulfonic acid co-treated with Inulin] results in decreased expression of BCL2L14 mRNA (PMID 36331819)
- [perfluorooctane sulfonic acid co-treated with Cellulose] results in decreased expression of BCL2L2 mRNA (PMID 36331819)
- [perfluorooctane sulfonic acid co-treated with Inulin] results in decreased expression of BCL3 mRNA (PMID 36331819)
- [perfluorooctane sulfonic acid co-treated with Pectins] results in decreased expression of BCL6 mRNA (PMID 36331819)
- [perfluorooctane sulfonic acid co-treated with Cellulose] results in decreased expression of BCL7A mRNA (PMID 36331819)
- [perfluorooctane sulfonic acid co-treated with Inulin] results in increased expression of BCL7B mRNA (PMID 36331819)
- [perfluorooctane sulfonic acid co-treated with Cellulose] results in decreased expression of BCL9L mRNA (PMID 36331819)
- [perfluorooctane sulfonic acid co-treated with Pectins] results in decreased expression of BCL9L mRNA (PMID 36331819)
- [perfluorooctane sulfonic acid co-treated with Inulin] results in decreased expression of BCLAF3 mRNA (PMID 36331819)
- [perfluorooctane sulfonic acid co-treated with Cellulose] results in decreased expression of BCO1 mRNA (PMID 36331819)
- [perfluorooctane sulfonic acid co-treated with Inulin] results in decreased expression of BCO1 mRNA (PMID 36331819)
- [perfluorooctane sulfonic acid co-treated with Pectins] results in decreased expression of BCO1 mRNA (PMID 36331819)
- [perfluorooctane sulfonic acid co-treated with Pectins] results in decreased expression of BCR mRNA (PMID 36331819)
- [perfluorooctane sulfonic acid co-treated with Cellulose] results in increased expression of BCS1L mRNA (PMID 36331819)
- [perfluorooctane sulfonic acid co-treated with Cellulose] results in decreased expression of BDH1 mRNA (PMID 36331819)
- [perfluorooctane sulfonic acid co-treated with Inulin] results in decreased expression of BDH1 mRNA (PMID 36331819)
- [perfluorooctane sulfonic acid co-treated with Pectins] results in decreased expression of BDH1 mRNA (PMID 36331819)
- [perfluorooctane sulfonic acid co-treated with Inulin] results in decreased expression of BDNF mRNA (PMID 36331819)
- [perfluorooctane sulfonic acid co-treated with Cellulose] results in decreased expression of BDP1 mRNA (PMID 36331819)
- [perfluorooctane sulfonic acid co-treated with Cellulose] results in decreased expression of BECN1 mRNA (PMID 36331819)
